A pathway in Bos taurus.

Interactions:
- SOCS3 inhibits OB-R (LEPR)
- SOCS3 inhibits JAK2 {P}
- OB-R (LEPR) leads to KPNA4
- OB-R (LEPR) leads to ERBB2 {P}
- PTPN1 leads to JAK2 {P} (PTPN1 dephosphorylates JAK2 and negatively regulates leptin signaling.)
- JAK2 {P} leads to OB-R (LEPR) (Stimulation of leptin receptor with leptin induces tyrosine phosphorylation of LEPR by JAK2 in 293T cells transfected with leptin receptor.)
- JAK2 {P} is converted to JAK2 {P}
- JAK2 {P} leads to STAT3 {P}
- JAK2 {P} leads to IRS1 {P}
- JAK2 {P} leads to STAT5B {P}
- JAK2 {P} leads to STAT1 {P}
- SHC1 {P} leads to GRB2
- GRB2 leads to SOS1 (dashed line)
- SOS1 leads to HRAS {GTP} (dashed line)
- HRAS {GTP} leads to RAF1 {P} (dashed line)
- RAF1 {P} leads to MAP2K1 {P} (dashed line)
- MAP2K1 {P} leads to MAPK3 {P}
- FYN {P} leads to IRS1 {P}
- RHOA leads to ROCK1 (dashed line)
- PTPN11 {P} leads to JAK2 {P}
- PTPN11 {P} leads to GRB2
- IP3 leads to Ca2+ signaling (dashed line)
- Ca2+ signaling leads to FOXO1 {P} (dashed line)
- DAG leads to PKC pathway (dashed line)
- AKT1 {P} leads to BAD {P} (dashed line)
- MTOR {P} leads to RPS6KB1 {P} (dashed line)
- MTOR {P} leads to EIF4EBP1 {P} (dashed line)
- MTOR {P} leads to EIF4E {P} (dashed line)
- RPS6KB1 {P} leads to RPS6 {P} (dashed line)
- EIF4EBP1 {P} -> IL1RN RNA (transcription/translation)
- EIF4EBP1 {P} -> IL1B RNA (transcription/translation)
- CY is converted to NU
- NU is converted to CY
- vesicle -- Ligand
- PRKAA2 {P} leads to ACACA {P} (dashed line)
- STAT3 leads to KHDRBS1 {P}
- STAT3 leads to ESR1
- STAT3 leads to STAT3 {P} (dashed line)
- STAT1 leads to STAT1 {P} (dashed line)
- SOCS7 inhibits STAT1 {P}
- SH2B1 leads to PIK3R1 {P} (Stimulation of leptin receptor with leptin induces the interaction of IRS with PIK3R1 and PIK3R2 in HEK293, SH-SY5Y cells and mouse skeletal muscle.)
- PIK3R1 {P} leads to PIP3 (dashed line)
- PIP3 leads to PIP2 (dashed line)
- ACACB (UNG) {P} leads to Regulation of (dashed line)
- PTEN {P} inhibits PIK3R1 {P}
- ROCK2 leads to CFL2 {P} (dashed line)
- CFL2 {P} leads to Actin cytoskeletal (dashed line)
- STAT3 leads to STAT1 {P} (dashed line)
- PIK3R2 {P} leads to AKT1 {P} (dashed line)
- ESR1 leads to ESR1 (dashed line)
- reorganization leads to MAPK14 {P} (dashed line)
- MAPK1 {P} leads to CREB1 {P} (dashed line)
- MAPK1 {P} leads to ELK1 {P} (dashed line)
- MAPK1 {P} leads to RPS6KA1 {P} (dashed line)
- CREB1 {P} leads to CREB1 {P} (dashed line)
- CREB1 {P} -> CCND1 RNA (transcription/translation)
- RPS6KA1 {P} inhibits RELA {P}
- RELA {P} -> BAX RNA (transcription/translation)
- IKBKG {P} leads to NFKB1 (dashed line)
- NFKB1 leads to (RELA {P}, REL, NFKB1) (dashed line)
- (RELA {P}, REL, NFKB1) -> BCL2L1 RNA (transcription/translation)
- cAMP leads to AMP (dashed line)
- ESR1 leads to STAT3
- STAT3 leads to SP1
- STAT3 leads to NCOA1
- STAT3 -> TIMP1 RNA (transcription/translation)

Also drawn, without a connecting line: OB (LEP)

Genes and proteins (77): LEPR, STAT1, PLCG2, SHC1, JAK2, PLCG1, RAF1, TIMP1, GRB2, NCOA1, LEP, PIK3R2, PIK3R1, STAT3, SH2B1, SP1, KHDRBS1, SOCS7, PTPN11, SOCS3, ERBB2, KPNA4, ESR1, FYN, SRC, FOXO1, MTOR, AKT1, RELA, CISH, SOCS2, IKBKG, CHUK, IKBKB, UNG, MAPK8, EIF4E, EIF4EBP1, STAT5B, GSK3B, PTEN, MAP2K2, MAP2K1, MAPK14, ACACA, GSK3A, BAX, NOS3, PTK2, CFL2, RPS6, CREB1, PRKAA2, BAD, RPS6KA1, IRS1, SOS1, HRAS, MAPK1, MAPK3, PTPN1, PDE3B, NFKB1, REL, BCL2L1, ELK1, RPS6KB1, IL1RN, IL1B, PRKAA1, CCND1, JAK1, RHOA, ROCK1, CDC42, RAC1, ROCK2

This is the pathway: Leptin signaling pathway
Organism: Bos taurus. WikiPathways WP3274.
This pathway was inferred from Homo sapiens pathway WP2034 with a 94.0% conversion rate.
Classified as: leptin system pathway

Leptin is a peptide hormone mainly synthesised and secreted from adipocytes. It is also expressed in other tissues including placenta, stomach and skeletal muscle. Leptin mediates its effects by binding to its receptor, leptin receptor (LEPR). LEPR belongs to gp130 family of cytokine receptor. LEPR is expressed in many tissues such as brain, adipose tissue, heart, placenta, lung and liver. Alternative splicing of LEPR results in six different isoforms, LEPRa, LEPRb, LEPRc, LEPRd, LEPRe and LEPRf. LEPRb is the longest isoform and possess signaling capacity. The role of other isoforms in leptin signaling is not clear. Leptin plays a major role in the regulation of energy homeostasis and regulate food intake and energy expenditure. Leptin is found to be transported to various regions of the brain across blood brain barrier. Impairment in leptin signaling across the blood brain barrier induces leptin resistance and thus obesity. Leptin is known to regulate reproduction, bone homeostasis and immune signaling. Leptin is also implicated in various physiological processers such as angiogenesis and hematopoiesis. LEPRb forms a homodimer and binds to leptin in 1:1 stoichiometry. This tetrameric receptor/ ligand complex appears to be essential for signaling. Leptin receptor lacks intrinsic kinase activity. It mediates multiple signaling pathways by binding to cytoplasmic kinases such as Janus Kinase 2 (JAK2). Activation of JAK2 by leptin promotes the tyrosine phosphorylation of LEPRb at Tyr-986, Try-1078 and Tyr-1141, thus activating LEPRb. Activation of leptin receptor with leptin activates signaling modules such as JAK/STAT, RAS/RAF/MAPK, IRS1/PI-3K, PLCγ and AMPK/ACC modules. Tyrosine phosphorylation of LEPRb induces binding of STATs to LEPRb. Binding of STATs to the phosphorylated residues of LEPR leads to the JAK2 mediated tyrosine phosphorylation and activation of STATs. Activated STATs translocate to the nucleus and induces expression of genes such as suppressor of cytokine signaling 3 (SOCS3) and TIMP metallopeptidase inhibitor 1 (TIMP1). SOCS3 mediates feedback inhibition of leptin pathway by binding to Tyr-986 residue of LEPR. Cytosolic PTP1B also negatively regulates leptin pathway by dephosphorylating JAK2 and STAT3. Binding of leptin to its receptor results in the phosphorylation of PTPN1. Phosphorylated PTPN11 provides a docking site for GRB2, resulting in the activation of ERK module through RAS-RAF-MEK signaling. Leptin induces the activation of PI-3K by promoting the interaction and formation of SH2B/JAK2/IRS complex. Activation PI-3K mediates the activation of activation of protein kinases such as protein kinase B (AKT1) and downstream signaling cascades such as mammalian target of rapamycin (MTOR), nitric oxide synthase 3 (NOS3) and phosphodiesterase 3A, cGMP-inhibited (PDE3A). Activated AKT also regulates glycogen synthase kinase 3 alpha/beta (GSK3A/B) proteins. IkappaB kinases (IKKs) are activated in response to AKT activation. Activated IKKs induce nuclear translocation of NF-kappaB. Leptin also regulates 5'-AMP-activated protein kinase (AMPK) signaling. AMPK function as energy sensor and is activated in response to rise in AMP to ATP ratio. Activated AMPK regulate fatty acid biosymthesis by regulating the activity the enzyme, fatty acid biosynthesis-acetyl-CoA carboxylase (ACC). PLC gamma is activated in response to leptin signaling. Activated PLC gamma regulate intracellular calcium levels and also protein kinase C activation by hydrolysing phospholipid phosphatidylinositol-4,5-bisphosphate (PIP2) to inositol 1,4,5-triphosphate (IP3) and diacylglycerol (DAG).

Please access this pathway at NetSlim database.
If you use this pathway, please cite the following paper: Nanjappa, V., Raju, R., Muthusamy, B., Sharma, J., Thomas, J. K., Nidhina, P. A. H., Harsha, H. C., Pandey, A., Anilkumar G. and Prasad, T. S. K. (2011). A comprehensive curated reaction map of leptin signaling pathway. Journal of Proteomics and Bioinformatics. 4, 184-189.

Diagram labels: Leptin Signaling Pathway; LEGEND; mRNA; Protein; Enzyme complex; Auto catalysis; Acetylation; Methylation; Demethylation; Palmitoylation; Proteolytic cleavage; Induced catalysis; Induced activation; Small molecule; Molecule; Translocation; Plasma membrane; Cytoplasm; Extracellular; Endosome; Endoplasmic reticulum; Golgi apparatus; Mitochondrion; Nucleus
References:
- Kandasamy K et al. (2010) NetPath: a public resource of curated signal transduction pathways. Genome Biol. PMID 20067622